EC 1.8.4.4: glutathione-cystine transhydrogenase (BRENDA)
Reaction: 2 glutathione +
Synonyms: GSH-cystine transhydrogenase, NADPH-dependent GSH-cystine transhydrogenase, transhydrogenase, glutathione-cystine
BRENDA pathways: cysteine metabolism
KEGG pathways: Cysteine and methionine metabolism; Glutathione metabolism

Protein in Saccharomyces cerevisiae: studied in [Nagai 1968, Nagai 1971, Minoda 1973]
Natural substrates and products in Saccharomyces cerevisiae: cystine + GSH -> cysteine + GSSG [Nagai 1968, Nagai 1971, Minoda 1973]
Substrates and products in Saccharomyces cerevisiae: beta-hydroxyethyl disulfide + GSH -> ? [Nagai 1968]; D-cystine + 2 GSH -> 2 D-cysteine + GSSG [Nagai 1968]; diacetyl-L-cystine + GSH -> ? [Nagai 1968]; homocystine + GSH -> ? [Nagai 1968, Minoda 1973]; L-cystine + GSH -> L-cysteine + GSSG [Nagai 1968]; L-cystine diamide + GSH -> ? [Nagai 1968]; L-cystinyldiglycine + GSH -> L-Cys-Gly-Gly + GSSG [Nagai 1968]; at low substrate concentration the reaction rate is greater with L-cystine than with any of the other substances [Nagai 1968, Nagai 1971, Minoda 1973]; inactive with: insulin and other proteins [Nagai 1971]; dimethyl disulfide + GSH -> ? [Minoda 1973]; dithiodiglycolic acid + GSH -> ? [Minoda 1973]; GSSG + GSH -> GSSG + GSH [Minoda 1973]; lipoic acid oxidized + GSH -> ? [Minoda 1973]; inactive with albumin and kreatin [Minoda 1973]
Activators (+) in Saccharomyces cerevisiae: EDTA [Minoda 1973]
Inhibitors (-) in Saccharomyces cerevisiae: Cd2+ [Minoda 1973]; Co2+ [Minoda 1973]; Cu2+ [Minoda 1973]; Hg2+ [Minoda 1973]; iodoacetate [Minoda 1973]; Mn2+ [Minoda 1973]; MoO3 [Minoda 1973]; Na2HAsO4 [Minoda 1973]; Zn2+ [Minoda 1973]
Specific activity in Saccharomyces cerevisiae: 61.6 µmol/min/mg (beta-hydroxyethyldisulfide) [Nagai 1968, Nagai 1971]
Localisation in Saccharomyces cerevisiae: cell associated [Nagai 1968, Nagai 1971]
Molecular weight in Saccharomyces cerevisiae: 150000 Da (gel filtration) [Nagai 1968]
pH optimum in Saccharomyces cerevisiae: 8.6 (pH 7.8 chosen for the assay to achieve smaller nonenzymatic rate) [Nagai 1968, Nagai 1971]
pH range in Saccharomyces cerevisiae: 6-8.5 (pH 6.0: 10% of activity maximum, pH 8.5: activity maximum) [Nagai 1968]
Temperature optimum in Saccharomyces cerevisiae: 23 °C (assay at) [Nagai 1968]
Thermal stability in Saccharomyces cerevisiae: 54 °C (crude state, quite labile to heat above 54°C) [Nagai 1971]
Stability in Saccharomyces cerevisiae: ammonium sulfate, 1 M, complete stabilization, 6 days at 20°C [Nagai 1968]; cystine, alone: no stabilization, in addition to glutathione: increases stabilizing effect [Nagai 1968]; EDTA stabilizes [Nagai 1968]; ethylene glycol, 10%, stabilizes [Nagai 1968, Nagai 1971]; glutathione stabilizes, stabilizing effect increased by cystine [Nagai 1968, Nagai 1971]; glycerol, no stabilization [Nagai 1968]
Storage in Saccharomyces cerevisiae: -20°C, pH 5.8, 1 mM glutathione, several months [Nagai 1968, Nagai 1971]

Protein in Rattus norvegicus: studied in [Wendell 1968, States 1969, States 1973]
Natural substrates and products in Rattus norvegicus: cystine + GSH -> cysteine + GSSG [Wendell 1968, States 1969, States 1973]
KM in Rattus norvegicus: 0.23 mM for cystine [States 1973]; 1.67 mM for glutathione [States 1973]
Localisation in Rattus norvegicus: soluble (supernatant fraction) [States 1969, States 1973]
Source tissue in Rattus norvegicus: kidney [Wendell 1968]; liver [Wendell 1968]; small intestine [Wendell 1968, States 1973]; intestinal mucosa [States 1969]; no activity in brush border [States 1969]
Thermal stability in Rattus norvegicus: 4 °C (24 h, complete inactivation) [States 1973]; 60 °C (denaturation, crude state) [States 1973]
Storage in Rattus norvegicus: 4°C, 24 h, complete inactivation, crude state [States 1973]

References:
[Nagai 1968] Nagai, S.; Black, S. A thiol-disulfide transhydrogenase from yeast (1968), J. Biol. Chem., 243, 1942-1947.
[Nagai 1971] Nagai, S. Thiol-disulfide transhydrogenase (yeast) (1971), Methods Enzymol., 17B, 510-515.
[Minoda 1973] Minoda, Y.; Kurane, R.; Yamada, K. Thiol-disulfide transhydrogenase from baker's yeast and a new method for the direct assay of an enzyme-catalyzed thiol-disulfide interchange activity (1973), Agric. Biol. Chem., 37, 2511-2516.
[Wendell 1968] Wendell, P.L. Distribution of glutathione reductase and detection of glutathione-cystine transhydrogenase in rat tissues (1968), Biochim. Biophys. Acta, 159, 179-181.
[States 1969] States, B.; Segal, S. Distribution of glutathione-cystine transhydrogenase activity in subcellular fractions of rat intestinal mucosa (1969), Biochem. J., 113, 443-444.
[States 1973] States, B.; Segal, S. Interrelationship of glutathione-cystine transhydrogenase and glutathione reductase in developing rat intestine (1973), Biochem. J., 132, 623-631.